4-Methoxyglucobrassicin (cpd05334) in ModelSEED biochemistry

formula C17H21N2O10S2, charge -1, mass 477.0; SMILES COc1cccc2[nH]cc(C/C(=N/OS(=O)(=O)[O-])S[C@@H]3O[C@H](CO)[C@@H](O)[C@H](O)[C@H]3O)c12; InChIKey IIAGSABLXRZUSE-KYKLFQSUSA-M

Synonyms: 4-Methoxy-3-indolylmethyl glucosinolate; 4-methoxy-3-indolylmethyl-glucosinolate; 4-methoxyindol-3-ylmethylglucosinolate; 4-methyoxyglucobrassicin

KEGG C08423; MetaCyc 4-METHOXY-3-INDOLYLMETHYL-GLUCOSINOLATE

Formed in:
- 4-Hydroxyglucobrassicin => 4-Methoxyglucobrassicin (rxn23776)
- S-Adenosyl-L-methionine + 4-Hydroxyglucobrassicin => S-Adenosyl-homocysteine + H+ + 4-Methoxyglucobrassicin (rxn42934)
Consumed in:
- H2O + 4-Methoxyglucobrassicin <=> H+ + beta-D-Glucose + 4-methoxy-3-indolylmethyl glucosinolate aglycone (rxn27083)
- H2O + 4-Methoxyglucobrassicin <=> D-Glucose + H+ + 4-methoxy-3-indolylmethyl glucosinolate aglycone (rxn48110)